Organism: Schizosaccharomyces pombe
Source: Gene Ontology annotations (PomBase)

Activated targets (3):
- ctr4 (SPCC1393.10), Cu(2+) transporter complex subunit Ctr4: target of DNA-binding transcription activator activity, RNA polymerase II-specific, direct assay, during or as part of cellular response to copper ion starvation, PMID 12578838; target of DNA-binding transcription activator activity, RNA polymerase II-specific, mutant phenotype, during or as part of cellular response to copper ion starvation, PMID 24569997
- ctr5 (SPAC1142.05), Cu transporter complex subunit Ctr5: target of DNA-binding transcription activator activity, RNA polymerase II-specific, mutant phenotype, during or as part of cellular response to copper ion starvation, PMID 24569997
- ctr6 (SPBC23G7.16), Cu transporter Ctr6: target of DNA-binding transcription activator activity, RNA polymerase II-specific, mutant phenotype, during or as part of cellular response to copper ion starvation, PMID 24569997

Targets with no stated sign (2):
- mug115 (SPAC56F8.14c), protein mug115: target of RNA polymerase II cis-regulatory region sequence-specific DNA binding, high-throughput direct assay, PMID 40015273
- SPOM_SPAC56F8.15 (SPAC56F8.15), uncharacterized protein: target of RNA polymerase II cis-regulatory region sequence-specific DNA binding, high-throughput direct assay, PMID 40015273

Regulon: cuf1 regulon
Regulator gene: SPAC31A2.11c, Cu-sensing transcription factor Cuf1
